PPP1R15B: pathway-derived functional interactions
Reactome functional interaction network. Organism: Homo sapiens.

PPP1R15B is acted on by [expression control] JUN.